Pathway: NAD(+) biosynthesis
Organism: Streptococcus pneumoniae (strain JJA)

Class: Cofactor biosynthesis

Sub-pathway: NAD(+) from deamido-NAD(+) (ammonia route)
Step 1 of 1: NH(3)-dependent NAD(+) synthetase, gene nadE (SPJ_1318), UniProt C1CF07, EC 6.3.1.5
  deamido-NAD(+) + NH4(+) + ATP = AMP + diphosphate + NAD(+) + H(+) [RHEA:21188]
  Evidence for the pathway: by sequence model
